Organism: Homo sapiens
Source: PhosphoSitePlus regulatory sites

Modified sites with a known effect (5):
- C829 palmitoylation: LVALIEFcYKSRSES | function: molecular association, regulation; intracellular localization; phosphorylation | protein binding: EPB41L1 (disrupted) | note: depalmitoylation of C829 (aka C811) enhances GluR1 phosphorylation at S834 (aka S816) and S836 (aka S818); depalmitoylation of C829 (aka C811) enhances the interaction with EPB41L1 (4.1N) and receptor insertion into plasma membrane | PMID 19503082
- S834 phosphorylation: EFCYKSRsESKRMKG | function: molecular association, regulation; intracellular localization | protein binding: EPB41L1 (induced) | note: enhances receptor insertion into plasma membrane | PMID 19503082
- S836 phosphorylation: CYKSRSEsKRMKGFC | function: molecular association, regulation; intracellular localization | protein binding: EPB41L1 (induced) | note: enhances receptor insertion into plasma membrane | PMID 19503082
- S849 phosphorylation: FCLIPQQsINEAIRT | function: activity, induced; intracellular localization | process: endocytosis, induced | PMID 18305116; 32703948; 38322333
- S863 phosphorylation: TSTLPRNsGAGASSG | function: molecular association, regulation; ubiquitination | protein binding: NEDD4 (disrupted) | note: GluA1 ubiquitin-deficient mutant enhances GluA1 phosphorylation on S863, blocks GluA1 ubiquitination by reducing its interaction with Nedd4 | PMID 28377502

Protein: GRIA1 (glutamate ionotropic receptor AMPA type subunit 1)
Protein type: Channel, calcium; Channel, ligand-gated; Membrane protein, integral; Membrane protein, multi-pass
UniProt: P42261
